7-cyano-7-deazaguanine biosynthesis in Chloroherpeton thalassium (strain ATCC 35110 / GB-78)

Class: Purine metabolism

Member: 7-cyano-7-deazaguanine synthase, gene queC (Ctha_1495), UniProt B3QS09, EC 6.3.4.20
  7-carboxy-7-carbaguanine + NH4(+) + 2 ATP => 7-cyano-7-carbaguanine + 2 AMP + 2 diphosphate + 2 H(+) [RHEA:27982]
  7-carboxy-7-carbaguanine + ATP + H(+) => 7-carboxyadenylyl-7-carbaguanine + diphosphate [RHEA:85175]
  7-carboxyadenylyl-7-carbaguanine + NH4(+) => 7-amido-7-carbaguanine + AMP + 2 H(+) [RHEA:85179]
  7-amido-7-carbaguanine + ATP => 7-iminomethyladenylyl-7-carbaguanine + diphosphate [RHEA:85183]
  7-iminomethyladenylyl-7-carbaguanine => 7-cyano-7-carbaguanine + AMP + H(+) [RHEA:85187]
  Cofactors: Zn(2+)
  Evidence for the pathway: by sequence model
